Transferred to 2.4.1.150
EC 2.4.1.164
Class: Transferases > Glycosyltransferases > Hexosyltransferases

Comment
- Transferred entry: galactosyl-N-acetylglucosaminylgalactosylglucosyl-ceramide beta-1,6-N-acetylglucosaminyltransferase, now included with EC 2.4.1.150, N-acetyllactosaminide beta-1,6-N-acetylglucosaminyltransferase

History
- EC 2.4.1.164 created 1989, deleted 2016
